MNXR198468: reaction in the MetaNetX namespace

Reaction: taxifolin (MNXM1370061) = IdB 1027 (MNXM1372543) + H(+) (MNXM1) + H2O (WATER)
Mass and charge balanced.
Compounds:
- taxifolin (MNXM1370061; metacycM:Dihydroquercetins), C15H12O7, charge 0, SMILES O=C1C2=C(C=C(O)C=C2O)OC(C2=CC=C(O)C(O)=C2)[C@H]1O
- IdB 1027 (MNXM1372543; seedM:cpd03502), C15H9O6, charge -1, SMILES O=C1C=C([O-])C2=CC(=O)C(C3=CC=C(O)C(O)=C3)OC2=C1
- H(+) (MNXM1; mnx:PROTON), H, charge 1, SMILES [H+]
- H2O (WATER; mnx:WATER), H2O, charge 0, SMILES [H]O[H]

The same reaction in each source database:
- ModelSEED rxn48199: H+ + (4S)-2,3-dehydro-leucocyanidin = H2O + IdB 1027
